UGT1A10 (Homo sapiens): relations recorded in Comparative Toxicogenomics Database
This database curates links between chemicals and genes. Its gene-to-gene pairs are inferred by rule, often only because both genes are linked to the same chemical, so the cited papers may not show a direct effect.

UGT1A10 catalyses a step that follows the step catalysed by ACHE [PMID 12920162, 30080993]; AKR1C3 [PMID 15117964, 15472229, 19010312, 20036328]; BCHE [PMID 12920162, 30080993]; CES2 [PMID 8930175, 12920162]; CGB3 [PMID 15117964, 15472229, 22429990]; CGB5 [PMID 15117964, 15472229, 22429990]; CGB8 [PMID 15117964, 15472229, 22429990]; CYP19A1 [PMID 9435150, 15117964, 15472229, 16024248, 16030167, 16054388 and 4 more]; CYP1A1 [PMID 15117964, 15310245, 16167840, 17279779, 17898154, 32198085]; CYP1A2 [PMID 12401345, 15117964, 15155557, 15310245, 16167840, 17097115 and 13 more]; CYP1B1 [PMID 14557274, 15310245, 17279779, 19666078]; CYP2C19 [PMID 9714305, 15117964, 15310245, 15472229, 17279779]; CYP2C9 [PMID 19408964, 25986145]; CYP2D6 [PMID 12920162, 15625333, 16595712, 21241245]; FSHB [PMID 15117964, 15472229, 17028438, 18535249, 29273543]; HSD17B1 [PMID 15117964, 15472229, 16054388, 18855374]; HSD17B12 [PMID 15117964, 15472229, 16166196, 17280614, 17641292]; HSD17B2 [PMID 8099587, 9295054, 11300766, 15117964, 15472229, 16054388]; HSD17B4 [PMID 15117964, 15472229, 16054388]; HSD17B7 [PMID 9295054, 12732193, 15117964, 15472229, 16054388]; IGF2 [PMID 15117964, 15472229, 24055520]; SLC22A1 [PMID 14557274, 24947867]; SLC22A11 [PMID 12388633, 15117964, 15535975]; SLC22A6 [PMID 12388633, 14557274, 15117964, 15535975, 21244849, 22265884]; SLC22A7 [PMID 12388633, 15117964].
UGT1A10 catalyses a step that follows the step catalysed by SLC22A8 [PMID 14557274, 21244849]; SLC22A9 [PMID 12388633, 15117964, 15535975, 22265884]; SLCO1A2 [PMID 14557274, 24947867]; SLCO1B1 [PMID 14557274, 24947867]; SLCO1B3 [PMID 14557274, 24947867]; SLCO2A1 [PMID 14557274, 24947867]; SLCO2B1 [PMID 14557274, 24947867]; SLCO5A1 [PMID 14557274, 24947867]; TGFB1 [PMID 15117964, 15472229, 18635743]; TNF [PMID 15117964, 15472229, 16030167]; VKORC1 [PMID 19408964, 25986145].
UGT1A10 changes the state of PARP1 [PMID 24784839].
UGT1A10 controls consumption of (S)-naringenin [PMID 14557274]; 1-Hydroxypyrene [PMID 15802387]; 17beta-estradiol [PMID 9295054, 15117964, 15472229]; 2',4,4',6'-tetrahydroxychalcone [PMID 14557274]; 2',5'-Dihydroxychalcone [PMID 14557274]; 2-hydroxy-17beta-estradiol [PMID 15117964]; 2-hydroxyestrone [PMID 15117964]; 2-methoxy-17beta-estradiol [PMID 15117964]; 3-phenylpropionic acid [PMID 15117964]; 4-(N-nitrosomethylamino)-1-(3-pyridyl)butan-1-one [PMID 31307193]; 4-hydroxyestrone [PMID 15117964]; 4-methylumbelliferone [PMID 15802387, 22265884, 25393417, 33290829]; 4-nitrophenol [PMID 15802387]; N-hydroxy-PhIP [PMID 15310245]; Resveratrol [PMID 17991766, 23965644]; Thymol [PMID 14557274]; acetylsalicylic acid [PMID 15117964]; aldosterone [PMID 19740398]; alizarin [PMID 14557274]; anthracene-1,8,9-triol [PMID 15117964]; anthraflavic acid [PMID 14557274]; anthrarobin [PMID 14557274]; apigenin [PMID 14557274]; arachidonic acid [PMID 15231852]; benzo[a]pyrene [PMID 14557274].
UGT1A10 controls consumption of bergomottin [PMID 14557274]; biochanin A [PMID 14557274]; bisphenol F [PMID 25547628]; caffeic acid [PMID 15117964]; calycosin [PMID 25044472]; capsaicin [PMID 14557274]; chlorogenic acid [PMID 15117964]; chrysin [PMID 14557274]; clofibric acid [PMID 15117964]; coumestrol [PMID 14557274]; curcumin [PMID 14557274]; daidzein [PMID 14557274]; dibenzo[a,l]pyrene [PMID 21780761]; diclofenac [PMID 15117964, 22265884]; diflunisal [PMID 15117964]; diphenylacetic acid [PMID 15117964]; emodin [PMID 14557274]; entacapone [PMID 15802387]; equol [PMID 14557274]; estriol [PMID 8333863, 9295054, 11300766, 15117964]; estrone [PMID 9295054, 15117964, 15472229]; etodolac [PMID 15535975]; eugenol [PMID 14557274]; fenoprofen [PMID 15117964]; ferulic acid [PMID 15117964].
UGT1A10 controls consumption of fisetin [PMID 14557274]; flurbiprofen [PMID 15117964]; formononetin [PMID 14557274]; furosemide [PMID 15117964]; galangin [PMID 14557274]; genistein [PMID 14557274]; glabridin [PMID 25765239]; hydratropic acid [PMID 15117964]; ibuprofen [PMID 15117964]; indometacin [PMID 15117964, 22265884]; indoprofen [PMID 15117964]; irinotecan [PMID 15716465, 17898154, 35930428]; isoliquiritigenin [PMID 14557274]; isovaleric acid [PMID 15117964]; kaempferol [PMID 14557274]; ketoprofen [PMID 15535975]; masoprocol [PMID 14557274]; mefenamic acid [PMID 15117964]; methyl salicylate [PMID 15117964]; mono(2-ethylhexyl) phthalate [PMID 27071666]; morin [PMID 14557274]; morphine [PMID 12920162]; naproxen [PMID 15535975]; ortho-vanillin [PMID 15117964]; paracetamol [PMID 15117964, 17898154].
UGT1A10 controls consumption of pectolinarigenin [PMID 37797876]; phloretin [PMID 14557274]; plumbagin [PMID 14557274]; prostaglandin B1 [PMID 15231852]; pterostilbene [PMID 23965644]; puerarin [PMID 22648071]; quercetin [PMID 14557274]; quinizarin [PMID 14557274]; raloxifene hydrochloride [PMID 23682072]; salicylic acid [PMID 15117964]; scopoletin [PMID 15802387]; sulindac [PMID 15843492]; sulindac sulfone [PMID 15843492]; trans-cinnamic acid [PMID 15117964]; vanillic acid [PMID 15117964]; vanillin [PMID 15117964]; warfarin [PMID 19408964]; zearalenone [PMID 14557274].
UGT1A10 controls expression of CDK1 [PMID 24784839]; EGFR [PMID 24784839].
UGT1A10 controls production of 4-methylumbelliferone beta-D-glucuronide [PMID 33290829]; Aldosterone 18-glucuronide [PMID 19740398].
UGT1A10 is affected by (+)-catechin [PMID 35868516]; 2,3,7,8-tetrachlorodibenzodioxine [PMID 16155002, 25975270]; 3-chlorophenol [PMID 18486366]; 3-methylcholanthrene [PMID 19118567, 28601433, 29554273]; 4-methylumbelliferone [PMID 26875642]; Auriculasin [PMID 31515991]; Canagliflozin [PMID 33440186]; L-ascorbic acid [PMID 17639512]; Licochalcone A [PMID 26875642]; Nor-9-carboxy-delta9-THC [PMID 30521419]; Omeprazole [PMID 19118567]; S-(1,2-dichlorovinyl)-L-cysteine [PMID 36576512]; aflatoxin B1 [PMID 27153756]; amentoflavone [PMID 29470958]; baicalein [PMID 33440186]; benzo[a]pyrene [PMID 15735009, 20127859, 22342234, 32417428, 35870112]; beta-naphthoflavone [PMID 19118567, 28601433]; bisphenol A [PMID 24214726]; caffeic acid [PMID 35868516]; chlorogenic acid [PMID 35868516]; diclofenac [PMID 19022234]; doxycycline [PMID 22273977]; fulvestrant [PMID 31601247]; kaempferol [PMID 35063619]; methotrexate [PMID 20854796].
UGT1A10 is affected by morin [PMID 35063619]; myricetin [PMID 35063619]; opicapone [PMID 35810997]; osimertinib [PMID 34044055]; p-Coumaric acid [PMID 35868516]; p-coumaric acid [PMID 35868516]; pentachlorophenol [PMID 18486366]; phloretin [PMID 35868516]; phlorizin [PMID 35868516]; pregnenolone 16alpha-carbonitrile [PMID 16155002]; procyanidin B2 [PMID 35868516]; quercetin [PMID 17639512, 35063619]; salvigenin [PMID 33440186]; troglitazone [PMID 19022234]; valproic acid [PMID 29501571]; vorinostat [PMID 18769122]; wogonin [PMID 33440186].